MNXR168118: reaction in the MetaNetX namespace

Reaction: a 1,2-diacyl-sn-glycerol + N-hexadecanoyl-(4R)-hydroxysphinganine-phosphocholine = a 1,2-diacyl-sn-glycero-3-phosphocholine + N-hexadecanoyl-(4R)-hydroxysphinganine
Mass and charge balanced.

The same reaction in each source database:
- Rhea 42140: N-hexadecanoyl-(4R)-hydroxysphinganine + a 1,2-diacyl-sn-glycero-3-phosphocholine = N-hexadecanoyl-(4R)-hydroxysphinganine-phosphocholine + a 1,2-diacyl-sn-glycerol
